Organism: Mus musculus
Source: CORUM 5.0

Subunits:
1. Tead3
2. Yap1

Complex: TEAD3-YAP DNA-protein complex